Relations of Homo sapiens ALKAL1 in Comparative Toxicogenomics Database, through Pathway Commons

ALKAL1 is affected by Dasatinib [PMID 20579391]; amiodarone [PMID 19774075]; benzo[a]pyrene [PMID 27901495]; bisphenol A [PMID 31601247]; fonofos [PMID 22847954]; fulvestrant [PMID 31601247]; paracetamol [PMID 22230336]; parathion [PMID 22847954]; terbufos [PMID 22847954].